Monogalactosyldiacylglycerol (1-(9Z,12Z,15Z)-octadecatrienoyl,2-(4Z,7Z,10Z,13Z)-hexadecatetraenoyl, 18:3(9Z,12Z,15Z)/16:4(4Z,7Z,10Z,13Z)) (cpd30387) in ModelSEED biochemistry

Formed in:
- H2O + Digalactosyldiacylglycerol (1-(9Z,12Z,15Z)-octadecatrienoyl,2-(4Z,7Z,10Z,13Z)-hexadecatetraenoyl, 18:3(9Z,12Z,15Z)/16:4(4Z,7Z,10Z,13Z)) <=> Galactose + Monogalactosyldiacylglycerol (1-(9Z,12Z,15Z)-octadecatrienoyl,2-(4Z,7Z,10Z,13Z)-hexadecatetraenoyl, 18:3(9Z,12Z,15Z)/16:4(4Z,7Z,10Z,13Z)) (rxn34913)
- 4 NADPH + O2 + Oxidizedferredoxin + Monogalactosyldiacylglycerol (1-(9Z,12Z,15Z)-octadecatrienoyl,2-(4Z,7Z,10Z)-hexadecatrienoyl, 18:3(9Z,12Z,15Z)/16:3(4Z,7Z,10Z)) <=> 2 H2O + 4 NADP + Reducedferredoxin + Monogalactosyldiacylglycerol (1-(9Z,12Z,15Z)-octadecatrienoyl,2-(4Z,7Z,10Z,13Z)-hexadecatetraenoyl, 18:3(9Z,12Z,15Z)/16:4(4Z,7Z,10Z,13Z)) (rxn34972)
- 4 NADPH + O2 + Oxidizedferredoxin + Monogalactosyldiacylglycerol (1-(9Z,12Z)-octadecadienoyl,2-(4Z,7Z,10Z,13Z)-hexadecatetraenoyl, 18:2(9Z,12Z)/16:4(4Z,7Z,10Z,13Z)) <=> 2 H2O + 4 NADP + Reducedferredoxin + Monogalactosyldiacylglycerol (1-(9Z,12Z,15Z)-octadecatrienoyl,2-(4Z,7Z,10Z,13Z)-hexadecatetraenoyl, 18:3(9Z,12Z,15Z)/16:4(4Z,7Z,10Z,13Z)) (rxn34985)
- 4 NADPH + O2 + Oxidizedferredoxin + Monogalactosyldiacylglycerol (1-(9Z,12Z,15Z)-octadecatrienoyl,2-(7Z,10Z,13Z)-hexadecatrienoyl, 18:3(9Z,12Z,15Z)/16:3(7Z,10Z,13Z)) <=> 2 H2O + 4 NADP + Reducedferredoxin + Monogalactosyldiacylglycerol (1-(9Z,12Z,15Z)-octadecatrienoyl,2-(4Z,7Z,10Z,13Z)-hexadecatetraenoyl, 18:3(9Z,12Z,15Z)/16:4(4Z,7Z,10Z,13Z)) (rxn34986)